# Glycerol-3-phosphate acyltransferase 1, mitochondrial (AT12313p, CG5508-RC, UniProt C6TPB4)

Organism: not recorded

## Reactions catalysed
Glycerol 3-phosphate + Palmityl-CoA => LysoPA(16:0/0:0) + Coenzyme A